BHLHA9 (Homo sapiens): relations recorded in Comparative Toxicogenomics Database

BHLHA9 is affected by benzo[a]pyrene [PMID 27901495]; valproic acid [PMID 29154799].